Transcription factor: BHLHE40 (basic helix-loop-helix family member e40)
Organism: Homo sapiens
Source: OmniPath curated transcription factor targets

Targets, with the resources that list them (81):
- MAGEA2B (MAGE family member A2B): ENCODE-distal
- ABCF1 (ATP binding cassette subfamily F member 1): ENCODE-proximal
- SLC13A3 (solute carrier family 13 member 3): ENCODE-distal
- BRCA1 (BRCA1 DNA repair associated): ENCODE-distal
- UBASH3A (ubiquitin associated and SH3 domain containing A): ENCODE-distal
- HDAC1 (histone deacetylase 1): ENCODE-distal
- TRIM48 (tripartite motif containing 48): ENCODE-proximal
- CTAG2 (cancer/testis antigen 2): ENCODE-distal
- MYEOV (myeloma overexpressed): ENCODE-distal
- STAT5A (signal transducer and activator of transcription 5A): ENCODE-distal
- LSM14B (LSM family member 14B): ENCODE-proximal
- UBAP2L (ubiquitin associated protein 2 like): ENCODE-distal
- MEIOB (meiosis specific with OB-fold): ENCODE-distal
- NSMAF (neutral sphingomyelinase activation associated factor): ENCODE-distal
- PKLR (pyruvate kinase L/R): ENCODE-distal
- MAGEA3 (MAGE family member A3): ENCODE-distal
- ARHGAP45 (Rho GTPase activating protein 45): DoRothEA, ENCODE-distal, ReMap
- SLC7A5P2 (solute carrier family 7 member 5 pseudogene 2): ENCODE-proximal
- NBPF1 (NBPF member 1): ENCODE-proximal
- NOSTRIN (nitric oxide synthase trafficking): ENCODE-distal
- ZNF805 (zinc finger protein 805): ENCODE-distal
- PPIP5K2 (diphosphoinositol pentakisphosphate kinase 2): ENCODE-distal
- RGPD2 (RANBP2 like and GRIP domain containing 2): ENCODE-proximal
- ACE (angiotensin I converting enzyme): ENCODE-distal
- BHLHE40 (basic helix-loop-helix family member e40): CollecTRI, DoRothEA, ENCODE-proximal, ExTRI, ReMap, SIGNOR; PMID 12954728, 14672706
- AJUBA (ajuba LIM protein): ENCODE-proximal
- DHRS2 (dehydrogenase/reductase 2): ENCODE-proximal
- GTPBP2 (GTP binding protein 2): ENCODE-distal
- TSPO (translocator protein): ENCODE-distal
- CARS1 (cysteinyl-tRNA synthetase 1): ENCODE-distal
- ZNF175 (zinc finger protein 175): ENCODE-distal
- STRIP2 (striatin interacting protein 2): ENCODE-distal
- SRP54 (signal recognition particle 54): ENCODE-proximal
- AIG1 (androgen induced 1): ENCODE-distal
- DHFR (dihydrofolate reductase): ENCODE-proximal
- VAT1L (vesicle amine transport 1 like): ENCODE-distal
- UBAC1 (UBA domain containing 1): ENCODE-distal
- ICAM2 (intercellular adhesion molecule 2): ENCODE-distal
- ID1 (inhibitor of DNA binding 1): CollecTRI, ENCODE-proximal, ExTRI, NTNU.Curated; PMID 18556654
- EPB41L2 (erythrocyte membrane protein band 4.1 like 2): ENCODE-distal
- ZNF460 (zinc finger protein 460): ENCODE-distal
- LRPPRC (leucine rich pentatricopeptide repeat containing): ENCODE-distal
- OSBPL10 (oxysterol binding protein like 10): ENCODE-distal
- MAGEA12 (MAGE family member A12): ENCODE-distal
- SLC39A5 (solute carrier family 39 member 5): ENCODE-distal
- PRKCB (protein kinase C beta): DoRothEA, ENCODE-distal, ReMap
- KHDC4 (KH domain containing 4, pre-mRNA splicing factor): ENCODE-distal
- NSD2 (nuclear receptor binding SET domain protein 2): ENCODE-distal
- LMO2 (LIM domain only 2): ENCODE-distal
- TMEM126B (transmembrane protein 126B): ENCODE-distal
- MTF2 (metal response element binding transcription factor 2): ENCODE-distal
- FANK1 (fibronectin type III and ankyrin repeat domains 1): ENCODE-proximal
- CSAG1 (chondrosarcoma associated gene 1): ENCODE-distal
- NUSAP1 (nucleolar and spindle associated protein 1): ENCODE-distal
- TKTL1 (transketolase like 1): ENCODE-distal
- PIM1 (Pim-1 proto-oncogene, serine/threonine kinase): ARACNe-GTEx, DoRothEA, ENCODE-distal, ReMap
- GMPS (guanosine monophosphate synthase): ENCODE-distal
- ORC3 (origin recognition complex subunit 3): ENCODE-distal
- NR1D1 (nuclear receptor subfamily 1 group D member 1): ARACNe-GTEx, DoRothEA, ENCODE-proximal, ReMap
- HCFC1 (host cell factor C1): ENCODE-distal
- HOXB9 (homeobox B9): ENCODE-distal
- NUDT3 (nudix hydrolase 3): ENCODE-distal
- FAXDC2 (fatty acid hydroxylase domain containing 2): ENCODE-distal
- PPP1R3E (protein phosphatase 1 regulatory subunit 3E): ENCODE-proximal
- ERBB3 (erb-b2 receptor tyrosine kinase 3): ENCODE-distal
- TNFRSF19 (TNF receptor superfamily member 19): ENCODE-distal
- MTRNR2L6 (MT-RNR2 like 6 (pseudogene)): ENCODE-proximal
- SEC16A (SEC16 homolog A, endoplasmic reticulum export factor): ENCODE-distal
- PICALM (phosphatidylinositol binding clathrin assembly protein): ENCODE-distal
- MTRNR2L8 (MT-RNR2 like 8 (pseudogene)): ENCODE-proximal
- ANKRD30BL (ankyrin repeat domain 30B like): ENCODE-proximal
- RIPOR3 (RIPOR family member 3): ENCODE-distal
- IFT38 (intraflagellar transport 38): ENCODE-proximal
- APC2 (APC regulator of Wnt signaling pathway 2): ENCODE-distal
- SULT2A1 (sulfotransferase family 2A member 1): ENCODE-distal
- MTRNR2L2 (MT-RNR2 like 2 (pseudogene)): ENCODE-proximal
- MSH3 (mutS homolog 3): ENCODE-proximal
- ZNF587 (zinc finger protein 587): ENCODE-distal
- MTRNR2L1 (MT-RNR2 like 1 (pseudogene)): ENCODE-proximal
- CTCFL (CCCTC-binding factor like): ENCODE-distal
- SLC4A1 (solute carrier family 4 member 1 (Diego blood group)): ENCODE-distal
